Non-receptor tyrosine-protein kinase TYK2 (gene TYK2, UniProt P29597, HMDBP01375, locus 19p13.2)

Organism: Homo sapiens
Type: enzyme
EC: 2.7.10.2
General function: Involved in protein kinase activity
Specific function: Probably involved in intracellular signal transduction by being involved in the initiation of type I IFN signaling. Phosphorylates the interferon-alpha/beta receptor alpha chain
Domains: Pkinase_Tyr (PF07714)

Associated metabolites
Adenosine triphosphate; ADP

Gene Ontology
Component: intracellular non-membrane-bounded organelle; cell part; organelle; membrane; non-membrane-bounded organelle; cytoskeleton
Function: protein kinase activity; protein tyrosine kinase activity; non-membrane spanning protein tyrosine kinase activity; protein binding; atp binding; binding; catalytic activity; transferase activity; transferase activity, transferring phosphorus-containing groups; kinase activity; purine nucleoside binding; adenyl nucleotide binding; adenyl ribonucleotide binding; nucleoside binding
Process: phosphorus metabolic process; cellular metabolic process; metabolic process; intracellular protein kinase cascade; signal transmission via phosphorylation event; protein amino acid phosphorylation; phosphate metabolic process; signal transmission; signaling process; phosphorylation

References
PMID 15489334, PMID 18691976, PMID 19369195, PMID 18083107, PMID 19534553, PMID 17344846, PMID 2247464, PMID 15277531, PMID 2216457, PMID 1386289, PMID 2156206, PMID 7526154, PMID 17088085